YBR285W (SGD:S000000489)
GO-CAM causal activity model. Organism: Saccharomyces cerevisiae S288C.

Annotated activities:
- HAB1 has ribosome binding; occurs in autophagosome; part of autophagy [PMID 38755257]